A drug

## Properties
  Component: Sulfacetamide sodium, (Prednisolone acetate | Prednisolone sodium phosphate)

## Efficacy
  Antibacterial, Anti-inflammatory

The drug described above: Sulfacetamide sodium and prednisolone
KEGG drug D11699

## Products
  SULFACETAMIDE SODIUM AND PREDNISOLONE SODIUM PHOSPHATE (Bausch & Lomb Incoporated)

## Classification
  USP drug classification > Ophthalmic Agents > Ophthalmic Agents, Combinations > Prednisolone/ Sulfacetamide Sodium

## Comment
  Product: D11699<US>

## Cross-references
  PubChem: 405226565
  » Japanese version   » Back
